Pathway figure: Mechanism and Role of AMPK activation
Paper: Colorectal and Prostate Cancer Risk in Diabetes: Metformin, an Actor behind the Scene. M. Akhtar Anwar, et al. J Cancer. 2014;5(9):736-744. PMC4216797, F3
Candidate Homo sapiens genes, from OCR of the figure and alias matching: CAMKK2, TSC1, TSC2, ULK1, FOXO3, RHEB

Caption: Mechanism and Role of AMPK activation. AMP-activated protein kinase (AMPK), a serine/threonine kinase, is an energy sensor whose activity is regulated by glucose. AMPK activation, secondary to a change in the AMP/ATP ratio, activation by upstream kinases, such as CAMKK (CaMK kinase) and LKB1, or administration of metformin by direct activation of LKB1, slows metabolic reactions that consume ATP and stimulates reactions that produce ATP, thereby restoring the AMP/ATP ratio and the normal cellular energy stores. AMPK activation will in turn induce catabolic pathways, such as fatty acid oxidation by inactivating acetyl CoA carboxylase (ACC2), and will inhibit anabolic pathways, such as fatty acid synthesis, mediated by ACC1. The mTOR pathway suppresses apoptosis via its effect on the tumor suppressors p53 and p27 and inhibits autophagy by suppressing UNC-51-like kinase 1 (ULK1) and ULK2. AMPK activation downregulates the tumorigenic effects of mTOR through the TSC1/TSC2 complex, thus leading to increased apoptosis and autophagy-mediated cell death. AMPK activation also inactivates P70S6K and 4E-BP1 subsequently inhibiting protein synthesis. AMPK activation regulates the transcription factor FOXO3, which in turn increases antioxidant gene expression.
